phosphoenolpyruvate carboxykinase (ATP)
Rhea reaction RHEA:18617 (part 2 of 2)

Enzyme classification: EC 4.1.1.49, phosphoenolpyruvate carboxykinase (ATP)
Equation: oxaloacetate + ATP = phosphoenolpyruvate + ADP + CO2
Participants:
- oxaloacetate [oxaloacetate(2−)]: CHEBI:16452; formula C4H2O5, charge -2; SMILES O=C([O-])CC(=O)C(=O)[O-]
- ATP [ATP(4−)]: CHEBI:30616; formula C10H12N5O13P3, charge -4; SMILES Nc1ncnc2c1ncn2[C@@H]1O[C@H](COP(=O)([O-])OP(=O)([O-])OP(=O)([O-])[O-])[C@@H](O)[C@H]1O
- phosphoenolpyruvate [phosphonatoenolpyruvate]: CHEBI:58702; formula C3H2O6P, charge -3; SMILES C=C(OP(=O)([O-])[O-])C(=O)[O-]
- ADP [ADP(3−)]: CHEBI:456216; formula C10H12N5O10P2, charge -3; SMILES Nc1ncnc2c1ncn2[C@@H]1O[C@H](COP(=O)([O-])OP(=O)([O-])[O-])[C@@H](O)[C@H]1O
- CO2 [carbon dioxide]: CHEBI:16526; formula CO2, charge 0; SMILES O=C=O
Reaction SMILES (left to right): O=C([O-])CC(=O)C(=O)[O-].NC1=NC=NC2=C1N=CN2[C@@H]1O[C@H](COP(=O)([O-])OP(=O)([O-])OP(=O)([O-])[O-])[C@@H](O)[C@H]1O>>C=C(OP(=O)([O-])[O-])C(=O)[O-].NC1=NC=NC2=C1N=CN2[C@@H]1O[C@H](COP(=O)([O-])OP(=O)([O-])[O-])[C@@H](O)[C@H]1O.O=C=O
Status: approved, chemically balanced.
Gene Ontology function: GO:0004612 phosphoenolpyruvate carboxykinase (ATP) activity
Cross-references: M-CSA M0051; EcoCyc PEPCARBOXYKIN-RXN; MetaCyc PEPCARBOXYKIN-RXN; KEGG R00341

- Methylorubrum extorquens (strain CM4 / NCIMB 13688) (Methylobacterium extorquens): pckA, Phosphoenolpyruvate carboxykinase (ATP) (B7KVW8; by sequence model)
- Methylorubrum extorquens (strain PA1) (Methylobacterium extorquens): pckA, Phosphoenolpyruvate carboxykinase (ATP) (A9W382; by sequence model)
- Methylorubrum populi (strain ATCC BAA-705 / NCIMB 13946 / BJ001) (Methylobacterium populi): pckA, Phosphoenolpyruvate carboxykinase (ATP) (B1ZG99; by sequence model)
- Moorella thermoacetica (strain ATCC 39073 / JCM 9320): pckA2, Phosphoenolpyruvate carboxykinase (ATP) 2 (Q2RH96; by sequence model); pckA1, Phosphoenolpyruvate carboxykinase (ATP) 1 (Q2RKS7; by sequence model)
- Neurospora crassa (strain ATCC 24698 / 74-OR23-1A / CBS 708.71 / DSM 1257 / FGSC 987): acu-6, Phosphoenolpyruvate carboxykinase (ATP) (Q7RVS9)
- Nitratiruptor sp. (strain SB155-2): pckA, Phosphoenolpyruvate carboxykinase (ATP) (A6Q102; by sequence model)
- Nitrobacter hamburgensis (strain DSM 10229 / NCIMB 13809 / X14): pckA, Phosphoenolpyruvate carboxykinase (ATP) (Q1QR12; by sequence model)
- Nitrobacter winogradskyi (strain ATCC 25391 / DSM 10237 / CIP 104748 / NCIMB 11846 / Nb-255): pckA, Phosphoenolpyruvate carboxykinase (ATP) (Q3SVS4; by sequence model)
- Novosphingobium aromaticivorans (strain ATCC 700278 / DSM 12444 / CCUG 56034 / CIP 105152 / NBRC 16084 / F199): pckA, Phosphoenolpyruvate carboxykinase (ATP) (Q2G480; by sequence model)
- Oceanobacillus iheyensis (strain DSM 14371 / CIP 107618 / JCM 11309 / KCTC 3954 / HTE831): pckA, Phosphoenolpyruvate carboxykinase (ATP) (Q8EP04; by sequence model)
- Parabacteroides distasonis (strain ATCC 8503 / DSM 20701 / CIP 104284 / JCM 5825 / NCTC 11152): pckA, Phosphoenolpyruvate carboxykinase (ATP) (A6LFQ4; by sequence model)
- Paracoccus denitrificans (strain Pd 1222): pckA, Phosphoenolpyruvate carboxykinase (ATP) (A1B5Z2; by sequence model)
- Parvibaculum lavamentivorans (strain DS-1 / DSM 13023 / NCIMB 13966): pckA, Phosphoenolpyruvate carboxykinase (ATP) (A7HP99; by sequence model)
- Pasteurella multocida (strain Pm70): pckA, Phosphoenolpyruvate carboxykinase (ATP) (Q9CKR4; by sequence model)
- Pectobacterium atrosepticum (strain SCRI 1043 / ATCC BAA-672) (Erwinia carotovora subsp. atroseptica): pckA, Phosphoenolpyruvate carboxykinase (ATP) (Q6CZP5; by sequence model)
- Pectobacterium carotovorum subsp. carotovorum (strain PC1): pckA, Phosphoenolpyruvate carboxykinase (ATP) (C6DGE8; by sequence model)
- Pelobacter propionicus (strain DSM 2379 / NBRC 103807 / OttBd1): pckA, Phosphoenolpyruvate carboxykinase (ATP) (A1AV24; by sequence model)
- Photobacterium profundum (strain SS9): pckA, Phosphoenolpyruvate carboxykinase (ATP) (Q6LLS2; by sequence model)
- Photorhabdus laumondii subsp. laumondii (strain DSM 15139 / CIP 105565 / TT01) (Photorhabdus luminescens subsp. laumondii): pckA, Phosphoenolpyruvate carboxykinase (ATP) (Q7NA45; by sequence model)
- Porphyromonas gingivalis (strain ATCC 33277 / DSM 20709 / CIP 103683 / JCM 12257 / NCTC 11834 / 2561): pckA, Phosphoenolpyruvate carboxykinase (ATP) (B2RHV8; by sequence model)
- Porphyromonas gingivalis (strain ATCC BAA-308 / W83): pckA, Phosphoenolpyruvate carboxykinase (ATP) (Q7MU78; by sequence model)
- Proteus mirabilis (strain HI4320): pckA, Phosphoenolpyruvate carboxykinase (ATP) (B4F025; by sequence model)
- Pseudoalteromonas translucida (strain TAC 125): pckA, Phosphoenolpyruvate carboxykinase (ATP) (Q3ILP3; by sequence model)
- Pseudomonas aeruginosa (strain ATCC 15692 / DSM 22644 / CIP 104116 / JCM 14847 / LMG 12228 / 1C / PRS 101 / PAO1): pckA, Phosphoenolpyruvate carboxykinase (ATP) (Q9HTZ7; by sequence model)
- Pseudomonas aeruginosa (strain LESB58): pckA, Phosphoenolpyruvate carboxykinase (ATP) (B7V3T9; by sequence model)
- Pseudomonas aeruginosa (strain UCBPP-PA14): pckA, Phosphoenolpyruvate carboxykinase (ATP) (Q02EH2; by sequence model)
- Pseudomonas entomophila (strain DSM 28517 / CCUG 61470 / CECT 7985 / L48): pckA, Phosphoenolpyruvate carboxykinase (ATP) (Q1IGK1; by sequence model)
- Pseudomonas fluorescens (strain ATCC BAA-477 / NRRL B-23932 / Pf-5): pckA, Phosphoenolpyruvate carboxykinase (ATP) (Q4KK03; by sequence model)
- Pseudomonas fluorescens (strain Pf0-1): pckA, Phosphoenolpyruvate carboxykinase (ATP) (Q3KJP4; by sequence model)
- Pseudomonas fluorescens (strain SBW25): pckA, Phosphoenolpyruvate carboxykinase (ATP) (C3K4J5; by sequence model)
- Pseudomonas paraeruginosa (strain DSM 24068 / PA7) (Pseudomonas aeruginosa (strain PA7)): pckA, Phosphoenolpyruvate carboxykinase (ATP) (A6VDW7; by sequence model)
- Pseudomonas putida (strain ATCC 700007 / DSM 6899 / JCM 31910 / BCRC 17059 / LMG 24140 / F1): pckA, Phosphoenolpyruvate carboxykinase (ATP) (A5VX32; by sequence model)
- Pseudomonas putida (strain GB-1): pckA, Phosphoenolpyruvate carboxykinase (ATP) (B0KI05; by sequence model)
- Pseudomonas putida (strain W619): pckA, Phosphoenolpyruvate carboxykinase (ATP) (B1JET1; by sequence model)
- Pseudomonas savastanoi pv. phaseolicola (strain 1448A / Race 6) (Pseudomonas syringae pv. phaseolicola (strain 1448A / Race 6)): pckA, Phosphoenolpyruvate carboxykinase (ATP) (Q48BY7; by sequence model)
- Pseudomonas syringae pv. syringae (strain B728a): pckA, Phosphoenolpyruvate carboxykinase (ATP) (Q500D1; by sequence model)
- Pseudomonas syringae pv. tomato (strain ATCC BAA-871 / DC3000): pckA, Phosphoenolpyruvate carboxykinase (ATP) (Q88AZ4; by sequence model)
- Rhizobium etli (strain ATCC 51251 / DSM 11541 / JCM 21823 / NBRC 15573 / CFN 42): pckA, Phosphoenolpyruvate carboxykinase (ATP) (Q2KE66; by sequence model)
- Rhizobium etli (strain CIAT 652): pckA, Phosphoenolpyruvate carboxykinase (ATP) (B3PWH4; by sequence model)
- Rhizobium johnstonii (strain DSM 114642 / LMG 32736 / 3841) (Rhizobium leguminosarum bv. viciae): pckA, Phosphoenolpyruvate carboxykinase (ATP) (Q1MNG2; by sequence model)
- Rhizobium leguminosarum bv. trifolii (strain WSM2304): pckA, Phosphoenolpyruvate carboxykinase (ATP) (B5ZV86; by sequence model)
- Rhizobium meliloti (strain 1021) (Ensifer meliloti) (Sinorhizobium meliloti): pckA, Phosphoenolpyruvate carboxykinase (ATP) (P43085; by sequence model)
- Rhizobium rhizogenes (strain K84 / ATCC BAA-868) (Agrobacterium radiobacter): pckA, Phosphoenolpyruvate carboxykinase (ATP) (B9JG59; by sequence model)
- Rhodopseudomonas palustris (strain ATCC BAA-98 / CGA009): pckA, Phosphoenolpyruvate carboxykinase (ATP) (Q9ZNH4; by sequence model)
- Rhodopseudomonas palustris (strain BisA53): pckA, Phosphoenolpyruvate carboxykinase (ATP) (Q07TF9; by sequence model)
- Rhodopseudomonas palustris (strain BisB18): pckA, Phosphoenolpyruvate carboxykinase (ATP) (Q21BR2; by sequence model)
- Rhodopseudomonas palustris (strain BisB5): pckA, Phosphoenolpyruvate carboxykinase (ATP) (Q13E86; by sequence model)
- Rhodopseudomonas palustris (strain HaA2): pckA, Phosphoenolpyruvate carboxykinase (ATP) (Q2J2Y8; by sequence model)
- Rhodopseudomonas palustris (strain TIE-1): pckA, Phosphoenolpyruvate carboxykinase (ATP) (B3Q999; by sequence model)
- Roseobacter denitrificans (strain ATCC 33942 / OCh 114) (Erythrobacter sp. (strain OCh 114)) (Roseobacter denitrificans): pckA, Phosphoenolpyruvate carboxykinase (ATP) (Q16AH6; by sequence model)
- Rubrobacter xylanophilus (strain DSM 9941 / JCM 11954 / NBRC 16129 / PRD-1): pckA, Phosphoenolpyruvate carboxykinase (ATP) (Q1AY78; by sequence model)
- Ruegeria pomeroyi (strain ATCC 700808 / DSM 15171 / DSS-3) (Silicibacter pomeroyi): pckA, Phosphoenolpyruvate carboxykinase (ATP) (Q5LVJ2; by sequence model)
- Ruegeria sp. (strain TM1040) (Silicibacter sp.): pckA, Phosphoenolpyruvate carboxykinase (ATP) (Q1GDU2; by sequence model)
- Saccharomyces cerevisiae (strain ATCC 204508 / S288c) (Baker's yeast): PCK1, Phosphoenolpyruvate carboxykinase (ATP) (P10963)
- Salinibacter ruber (strain DSM 13855 / M31): pckA2, Phosphoenolpyruvate carboxykinase (ATP) 2 (Q2S008; by sequence model); pckA1, Phosphoenolpyruvate carboxykinase (ATP) 1 (Q2S1I3; by sequence model)
- Salmonella agona (strain SL483): pckA, Phosphoenolpyruvate carboxykinase (ATP) (B5F8L6; by sequence model)
- Salmonella arizonae (strain ATCC BAA-731 / CDC346-86 / RSK2980): pckA, Phosphoenolpyruvate carboxykinase (ATP) (A9MMC5; by sequence model)
- Salmonella choleraesuis (strain SC-B67): pckA, Phosphoenolpyruvate carboxykinase (ATP) (Q57IX4; by sequence model)
- Salmonella dublin (strain CT_02021853): pckA, Phosphoenolpyruvate carboxykinase (ATP) (B5FJS1; by sequence model)
- Salmonella enteritidis PT4 (strain P125109): pckA, Phosphoenolpyruvate carboxykinase (ATP) (B5R360; by sequence model)
- Salmonella gallinarum (strain 287/91 / NCTC 13346): pckA, Phosphoenolpyruvate carboxykinase (ATP) (B5R7L4; by sequence model)
- Salmonella heidelberg (strain SL476): pckA, Phosphoenolpyruvate carboxykinase (ATP) (B4TKS6; by sequence model)
- Salmonella newport (strain SL254): pckA, Phosphoenolpyruvate carboxykinase (ATP) (B4SVK3; by sequence model)
- Salmonella paratyphi A (strain AKU_12601): pckA, Phosphoenolpyruvate carboxykinase (ATP) (B5BHF8; by sequence model)
- Salmonella paratyphi A (strain ATCC 9150 / SARB42): pckA, Phosphoenolpyruvate carboxykinase (ATP) (Q5PLX8; by sequence model)
- Salmonella paratyphi B (strain ATCC BAA-1250 / SPB7): pckA, Phosphoenolpyruvate carboxykinase (ATP) (A9MT72; by sequence model)
- Salmonella paratyphi C (strain RKS4594): pckA, Phosphoenolpyruvate carboxykinase (ATP) (C0Q0H5; by sequence model)
- Salmonella schwarzengrund (strain CVM19633): pckA, Phosphoenolpyruvate carboxykinase (ATP) (B4TY59; by sequence model)
- Salmonella typhi: pckA, Phosphoenolpyruvate carboxykinase (ATP) (Q8Z216; by sequence model)
- Salmonella typhimurium (strain LT2 / SGSC1412 / ATCC 700720): pckA, Phosphoenolpyruvate carboxykinase (ATP) (P41033; by sequence model)
- Selenomonas ruminantium: pckA, Phosphoenolpyruvate carboxykinase (ATP) (O83023; by sequence model)
- Shewanella amazonensis (strain ATCC BAA-1098 / SB2B): pckA, Phosphoenolpyruvate carboxykinase (ATP) (A1S1X0; by sequence model)
- Shewanella baltica (strain OS155 / ATCC BAA-1091): pckA, Phosphoenolpyruvate carboxykinase (ATP) (A3DAB2; by sequence model)
- Shewanella baltica (strain OS185): pckA, Phosphoenolpyruvate carboxykinase (ATP) (A6WHM7; by sequence model)
- Shewanella baltica (strain OS195): pckA, Phosphoenolpyruvate carboxykinase (ATP) (A9KVC7; by sequence model)
- Shewanella baltica (strain OS223): pckA, Phosphoenolpyruvate carboxykinase (ATP) (B8E3X7; by sequence model)
- Shewanella denitrificans (strain OS217 / ATCC BAA-1090 / DSM 15013): pckA, Phosphoenolpyruvate carboxykinase (ATP) (Q12T12; by sequence model)
- Shewanella frigidimarina (strain NCIMB 400): pckA, Phosphoenolpyruvate carboxykinase (ATP) (Q089V1; by sequence model)
- Shewanella halifaxensis (strain HAW-EB4): pckA, Phosphoenolpyruvate carboxykinase (ATP) (B0TMY0; by sequence model)
- Shewanella loihica (strain ATCC BAA-1088 / PV-4): pckA, Phosphoenolpyruvate carboxykinase (ATP) (A3QJ41; by sequence model)
- Shewanella oneidensis (strain ATCC 700550 / JCM 31522 / CIP 106686 / LMG 19005 / NCIMB 14063 / MR-1): pckA, Phosphoenolpyruvate carboxykinase (ATP) (Q8EKD3; by sequence model)
- Shewanella pealeana (strain ATCC 700345 / ANG-SQ1): pckA, Phosphoenolpyruvate carboxykinase (ATP) (A8GYT2; by sequence model)
- Shewanella piezotolerans (strain WP3 / JCM 13877): pckA, Phosphoenolpyruvate carboxykinase (ATP) (B8CH32; by sequence model)
- Shewanella putrefaciens (strain CN-32 / ATCC BAA-453): pckA, Phosphoenolpyruvate carboxykinase (ATP) (A4YBE7; by sequence model)
- Shewanella sediminis (strain HAW-EB3): pckA, Phosphoenolpyruvate carboxykinase (ATP) (A8G1J1; by sequence model)
- Shewanella sp. (strain ANA-3): pckA, Phosphoenolpyruvate carboxykinase (ATP) (A0KRH2; by sequence model)
- Shewanella sp. (strain MR-4): pckA, Phosphoenolpyruvate carboxykinase (ATP) (Q0HNY4; by sequence model)
- Shewanella sp. (strain MR-7): pckA, Phosphoenolpyruvate carboxykinase (ATP) (Q0I0F2; by sequence model)
- Shewanella sp. (strain W3-18-1): pckA, Phosphoenolpyruvate carboxykinase (ATP) (A1RPC2; by sequence model)
- Shewanella woodyi (strain ATCC 51908 / MS32): pckA, Phosphoenolpyruvate carboxykinase (ATP) (B1KN33; by sequence model)
- Shigella boydii serotype 18 (strain CDC 3083-94 / BS512): pckA, Phosphoenolpyruvate carboxykinase (ATP) (B2U3L1; by sequence model)
- Shigella boydii serotype 4 (strain Sb227): pckA, Phosphoenolpyruvate carboxykinase (ATP) (Q31VN1; by sequence model)
- Shigella dysenteriae serotype 1 (strain Sd197): pckA, Phosphoenolpyruvate carboxykinase (ATP) (Q32AL7; by sequence model)
- Shigella flexneri: pckA, Phosphoenolpyruvate carboxykinase (ATP) (Q83J96; by sequence model)
- Shigella flexneri serotype 5b (strain 8401): pckA, Phosphoenolpyruvate carboxykinase (ATP) (Q0SZR5; by sequence model)
- Shigella sonnei (strain Ss046): pckA, Phosphoenolpyruvate carboxykinase (ATP) (Q3YWM2; by sequence model)
- Shouchella clausii (strain KSM-K16) (Alkalihalobacillus clausii): pckA, Phosphoenolpyruvate carboxykinase (ATP) (Q5WDZ7; by sequence model)
- Sinorhizobium fredii (strain NBRC 101917 / NGR234): pckA, Phosphoenolpyruvate carboxykinase (ATP) (P43086; by sequence model)
- Sinorhizobium medicae (strain WSM419) (Ensifer medicae): pckA, Phosphoenolpyruvate carboxykinase (ATP) (A6UEJ7; by sequence model)
- Sodalis glossinidius (strain morsitans): pckA, Phosphoenolpyruvate carboxykinase (ATP) (Q2NQI3; by sequence model)
- Staphylococcus aureus: pckA, Phosphoenolpyruvate carboxykinase (ATP) (P0C1S4; by sequence model)
- Staphylococcus aureus (strain COL): pckA, Phosphoenolpyruvate carboxykinase (ATP) (Q5HEY8; by sequence model)
- Staphylococcus aureus (strain JH1): pckA, Phosphoenolpyruvate carboxykinase (ATP) (A6U2Q2; by sequence model)
- Staphylococcus aureus (strain JH9): pckA, Phosphoenolpyruvate carboxykinase (ATP) (A5ITV7; by sequence model)
- Staphylococcus aureus (strain MRSA252): pckA, Phosphoenolpyruvate carboxykinase (ATP) (Q6GFR5; by sequence model)
- Staphylococcus aureus (strain MSSA476): pckA, Phosphoenolpyruvate carboxykinase (ATP) (Q6G8E2; by sequence model)
- Staphylococcus aureus (strain MW2): pckA, Phosphoenolpyruvate carboxykinase (ATP) (Q8NVZ8; by sequence model)
- Staphylococcus aureus (strain Mu3 / ATCC 700698): pckA, Phosphoenolpyruvate carboxykinase (ATP) (A7X3N3; by sequence model)
- Staphylococcus aureus (strain Mu50 / ATCC 700699): pckA, Phosphoenolpyruvate carboxykinase (ATP) (P0A0B3; by sequence model)
- Staphylococcus aureus (strain N315): pckA, Phosphoenolpyruvate carboxykinase (ATP) (P99128; by sequence model)
- Staphylococcus aureus (strain NCTC 8325 / PS 47): pckA, Phosphoenolpyruvate carboxykinase (ATP) (Q2G1W2; by sequence model)
- Staphylococcus aureus (strain Newman): pckA, Phosphoenolpyruvate carboxykinase (ATP) (A6QHX1; by sequence model)
- Staphylococcus aureus (strain USA300 / TCH1516): pckA, Phosphoenolpyruvate carboxykinase (ATP) (A8Z4L3; by sequence model)
- Staphylococcus aureus (strain USA300): pckA, Phosphoenolpyruvate carboxykinase (ATP) (Q2FFV5; by sequence model)
- Staphylococcus aureus (strain bovine RF122 / ET3-1): pckA, Phosphoenolpyruvate carboxykinase (ATP) (Q2YTK0; by sequence model)
- Staphylococcus carnosus (strain TM300): pckA, Phosphoenolpyruvate carboxykinase (ATP) (B9DN20; by sequence model)
- Staphylococcus epidermidis (strain ATCC 12228 / FDA PCI 1200): pckA, Phosphoenolpyruvate carboxykinase (ATP) (Q8CS25; by sequence model)
- Staphylococcus epidermidis (strain ATCC 35984 / DSM 28319 / BCRC 17069 / CCUG 31568 / BM 3577 / RP62A): pckA, Phosphoenolpyruvate carboxykinase (ATP) (Q5HNB7; by sequence model)
- Staphylococcus haemolyticus (strain JCSC1435): pckA, Phosphoenolpyruvate carboxykinase (ATP) (Q4L7C9; by sequence model)
- Staphylococcus saprophyticus subsp. saprophyticus (strain ATCC 15305 / DSM 20229 / NCIMB 8711 / NCTC 7292 / S-41): pckA, Phosphoenolpyruvate carboxykinase (ATP) (Q49YL7; by sequence model)
- Sulfurimonas denitrificans (strain ATCC 33889 / DSM 1251) (Thiomicrospira denitrificans (strain ATCC 33889 / DSM 1251)): pckA, Phosphoenolpyruvate carboxykinase (ATP) (Q30PV8; by sequence model)
- Thermus thermophilus (strain ATCC 27634 / DSM 579 / HB8): pckA, Phosphoenolpyruvate carboxykinase (ATP) (Q5SLL5; by sequence model)
- Thermus thermophilus (strain ATCC BAA-163 / DSM 7039 / HB27): pckA, Phosphoenolpyruvate carboxykinase (ATP) (Q72GY7; by sequence model)
- Trypanosoma brucei brucei: Phosphoenolpyruvate carboxykinase (ATP), glycosomal (P13735)
- Trypanosoma cruzi: PEPCK, Phosphoenolpyruvate carboxykinase (ATP), glycosomal (P51058)
- Urochloa panicoides (Panic liverseed grass): PCK1, Phosphoenolpyruvate carboxykinase (ATP) 1 (P49292); PCK2, Phosphoenolpyruvate carboxykinase (ATP) 2 (Q9XFA2)
- Vibrio atlanticus (strain LGP32) (Vibrio splendidus (strain Mel32)): pckA, Phosphoenolpyruvate carboxykinase (ATP) (B7VHF2; by sequence model)
- Vibrio campbellii (strain ATCC BAA-1116): pckA, Phosphoenolpyruvate carboxykinase (ATP) (A7MZB2; by sequence model)
- Vibrio cholerae serotype O1 (strain ATCC 39315 / El Tor Inaba N16961): pckA, Phosphoenolpyruvate carboxykinase (ATP) (Q9KNK0; by sequence model)
- Vibrio cholerae serotype O1 (strain ATCC 39541 / Classical Ogawa 395 / O395): pckA, Phosphoenolpyruvate carboxykinase (ATP) (A5F4Q4; by sequence model)
- Vibrio cholerae serotype O1 (strain M66-2): pckA, Phosphoenolpyruvate carboxykinase (ATP) (C3LSG5; by sequence model)
- Vibrio parahaemolyticus serotype O3:K6 (strain RIMD 2210633): pckA, Phosphoenolpyruvate carboxykinase (ATP) (Q87TE1; by sequence model)
- Vibrio vulnificus (strain CMCP6): pckA, Phosphoenolpyruvate carboxykinase (ATP) (Q8DDS6; by sequence model)
- Vibrio vulnificus (strain YJ016): pckA, Phosphoenolpyruvate carboxykinase (ATP) (Q7MQ03; by sequence model)
- Wigglesworthia glossinidia brevipalpis: pckA, Phosphoenolpyruvate carboxykinase (ATP) (Q8D1X9; by sequence model)
- Yersinia enterocolitica serotype O:8 / biotype 1B (strain NCTC 13174 / 8081): pckA, Phosphoenolpyruvate carboxykinase (ATP) (A1JSE7; by sequence model)
- Yersinia pestis: pckA, Phosphoenolpyruvate carboxykinase (ATP) (Q8ZJG9; by sequence model)
- Yersinia pestis (strain Pestoides F): pckA, Phosphoenolpyruvate carboxykinase (ATP) (A4TGS8; by sequence model)
- Yersinia pestis bv. Antiqua (strain Angola): pckA, Phosphoenolpyruvate carboxykinase (ATP) (A9R4C2; by sequence model)
- Yersinia pestis bv. Antiqua (strain Antiqua): pckA, Phosphoenolpyruvate carboxykinase (ATP) (Q1C2M9; by sequence model)
- Yersinia pestis bv. Antiqua (strain Nepal516): pckA, Phosphoenolpyruvate carboxykinase (ATP) (Q1CCM6; by sequence model)
- Yersinia pseudotuberculosis serotype I (strain IP32953): pckA, Phosphoenolpyruvate carboxykinase (ATP) (Q664K7; by sequence model)
- Yersinia pseudotuberculosis serotype IB (strain PB1/+): pckA, Phosphoenolpyruvate carboxykinase (ATP) (B2K5U8; by sequence model)
- Yersinia pseudotuberculosis serotype O:1b (strain IP 31758): pckA, Phosphoenolpyruvate carboxykinase (ATP) (A7FNU8; by sequence model)
- Yersinia pseudotuberculosis serotype O:3 (strain YPIII): pckA, Phosphoenolpyruvate carboxykinase (ATP) (B1JI04; by sequence model)
- Zea mays (Maize): Phosphoenolpyruvate carboxykinase (ATP) (Q9SLZ0)

Literature: PMID:6986370, PMID:9139042, PMID:9172347
